Corticotropin-releasing hormone signaling
Organism: Homo sapiens. WikiPathways WP2355.
Classified as: anorexia nervosa; Parkinson's disease; Alzheimer's disease; major depressive disorder; corticotropin-releasing hormone signaling pathway

Corticotropin-releasing hormone (CRH) is a neuropeptide secreted abundantly in the paraventricular nucleus of the hypothalamus, amygdala, cerebral cortex and cerebellum in the central nervous system. It is also expressed in adrenal gland, placenta, testis, spleen, gut, thymus and skin. CRH is the principal mediator of endocrine stress response. CRH also plays a significant role in inflammatory responses, hemodynamic actions, stromal cell decidualization during estrus cycle, implantation of blastocyst, maintenance of pregnancy, onset of labor  and neuroprotection. Excess secretion of CRH during severe depression and its association with increased levels of cortisol have been observed. CRH has also been reported to be involved in anxiety disorders, anorexia nervosa. Decrease in cortical CRH content has been observed in Alzheimer's disease  and Parkinson's disease.

The actions of CRH are mediated through class II/secretin-like family type of G-protein coupled receptor (GPCR) called the CRH receptors (CRHR). CRH is a high affinity ligand of CRHR1 and also binds to CRHR2 but with lower affinity. CRH receptors do not have any intrinsic kinase activity and transduce the signal via the heterotrimeric G-proteins. The CRH receptors are rapidly desensitized by G-protein-coupled receptor kinase (GRK) and β-arrestin mechanisms in the presence of high concentrations of CRH. Binding of CRH to CRH receptor induces a conformational change in the receptor by activating it. This further activates Gα-subunit and its subsequent dissociation from the Gβγ dimer. CRH receptors on interaction with Gα-subunit of different G-proteins such as Gαs, Gαi/o, Gαq/11 activate numerous downstream signaling cascades and result in the induction of various cellular responses. The pathways that are activated upon CRH stimulation are: Adenylate cyclase/cAMP/PKA, PLC/PKC, ERK/MAPK, PI3K-AKT and NF-kappa B. 

CRH binding to CRHR1 couples G-stimulatory (Gs) protein which in turn activates cAMP-dependent protein kinase (PKA). Activation of PKA leads to the phosphorylation of transcription factors like cAMP response element binding protein (CREB), which in turn increases the expression of pro-opiomelanocortin (POMC) gene and the release of POMC-derived peptides, adrenocorticotropic hormone (ACTH) and β-endorphin. ACTH, in turn, stimulates the secretion of glucocorticoids from adrenal glands and thereby mediates changes associated with stress response. CREB also regulates genes containing the Ca2+/cAMP response element such as FOS. The activation of cAMP by CRH induces the mRNA expression and transcription of orphan nuclear receptors NR4A1 and NR4A2, which in turn transcriptionally activates the expression of POMC. Activation of cAMP/PKA can also induce the expression of enzymes involved in dehydroepiandrosterone sulfate and cortisol production. The biological functions of CRH are also mediated by MAPK family, in particular MAPK1/3 and MAPK14. MAPK1/3 mediates activation of transcription factors NR4A1 and NR4A2 and induction of POMC in corticotrophs. MAPK14 is involved in CRH-induced inhibition of IL-18 expression in human keratinocytes. The CRHR1/PKA/ERK signaling activate the transcription factors - ELK1, SP1 and TFAP2A. SP1 and TFAP2A up-regulates the expression of ADRBK2, which causes the desensitization of CRHR1 receptors.

The PLC/PKC pathway is activated by coupling of the CRH receptors to the Gαq/11 proteins. This cascade stimulates the formation of IP3 and contributes to the mobilization of intracellular calcium. Calcium is involved in the transcription regulation of FOS as well as NR4A1 and NR4A2 through CAMK2A. PLC/PKC is involved in the activation of AP-1 complex and subsequent transcriptional regulation of genes involved in keratinocyte differentiation and proliferation – KRT1, KRT14 and IVL. This cascade also inhibits the expression of CYP11A1 and HSD3B1, the genes involved in progesterone synthesis in placental trophoblasts. 
Another important signaling pathway activated upon CRH stimulation is the nitric oxide (NO)/cGMP, involved in the control of vascular tone. In human keratinocytes, upon CRH stimulation, NFKBIA degradation is diminished and the activity of NFKB is inhibited resulting in the down-regulation of NFKB-dependent genes IL2 and HSP90AA1 and inhibition of cell proliferation. The gene involved in cell survival, BCL2 is transcriptionally regulated via the PI3K/AKT. 
Please access this pathway at NetSlim database.

Proteins on this pathway have targeted assays available via the CPTAC Assay Portal

NetPath - Corticotropin-releasing hormone.  NetPath (http://www.netpath.org) is a collaborative project between PandeyLab at Johns Hopkins University (http://pandeylab.igm.jhmi.edu) and the Institute of Bioinformatics (http://www.ibioinformatics.org).  If you use this pathway, you must cite the NetPath website until the pathway is published.

Steps of the pathway (the order is not curated; it follows the arrows of the diagram):
1. CRH leads to CRHBP
2. CRHR1 {S301, S412, S386} leads to PTK2 {P} (dashed line)
3. CRHR1 {S301, S412, S386} leads to GNA11 + GNAO1 + GNAS
4. CRHR1 {S301, S412, S386} leads to NFKBIA {PC} + GNAQ (dashed line)
5. CRHR1 {S301, S412, S386} leads to PI3K (dashed line)
6. CRHR1 {S301, S412, S386} leads to CASP9 {PC} [mitochondria] + GNAZ + ERN (ERN1) {P} [endoplasmic reticulum] (dashed line)
7. GNA11 leads to (PLCB3 (CRHR1) {S537}, PLCG2 {P}, PLCG1 {P}) (dashed line)
8. NFKBIA {PC} leads to Degradation and dissociation of NFKBs (dashed line)
9. NFKBIA {PC} leads to RELA (dashed line)
10. NFKBIA {PC} leads to NFKB1 (dashed line)
11. RELA leads to RELA (dashed line)
12. RELA leads to NFKB1
13. NFKB1 leads to NFKB1 (dashed line)
14. NFKB1 leads to NFKB1
15. PI3K leads to AKT1 {S473} (dashed line)
16. AKT1 {S473} leads to GSK3B {S9} (dashed line)
17. AKT1 {S473} -> BCL2 (transcription/translation) (dashed line)
18. GSK3B {S9} leads to CTNNB1 (dashed line)
19. CTNNB1 leads to CTNNB1 (dashed line)
20. CTNNB1 leads to TCF4
21. TCF4 leads to Neuronal survival (dashed line)
22. BCL2 leads to Cell survival (dashed line)
23. CASP9 {PC} [mitochondria] leads to CASP3 {PC} (dashed line)
24. CASP3 {PC} leads to PARP1 {PC}
25. CRHR2 leads to PRKAA2 {T172} (dashed line)
26. CRHR2 leads to PI3K (dashed line)
27. PRKAA2 {T172} leads to ACACA {S80} (dashed line)
28. ACACA {S80} leads to Fatty acid oxidation (dashed line)
29. (CRHR2, CRH, CRHR1 {S301, S412, S386}) leads to (CRHR2, CRH, CRHR1 {T399}) (dashed line)
30. CRHR2 leads to CRH [vesicle] (dashed line)
31. CRHR1 {T399} leads to GRK6
32. CRHR1 {T399} leads to CRH [vesicle] (dashed line)
33. ECE1 leads to ECE1 [vesicle] (dashed line)
34. ECE1 [vesicle] leads to Recycling of receptors (dashed line)
35. GNAS leads to NOS3 (dashed line)
36. cAMP leads to EPAC (RAPGEF3) (dashed line)
37. cAMP leads to PRKA (dashed line)
38. EPAC (RAPGEF3) leads to RAP1B (dashed line)
39. RAP1B leads to BRAF (dashed line)
40. BRAF leads to MAP2K1 (dashed line)
41. MAP2K1 leads to (MAPK3 {T202, T204}, MAPK1 {Y187, Y185}) (dashed line)
42. (MAPK3 {T202, T204}, MAPK1 {Y187, Y185}) -- SP1 + ELK1 + PRKA (this step -> IL8 (CXCL8) (transcription/translation); this step -> NR4A2 (transcription/translation))
43. (MAPK3 {T202, T204}, MAPK1 {Y187, Y185}) <-> PI3K (dashed line)
44. PRKA leads to RAP1B (dashed line)
45. PRKA leads to Calcium + GSK3B {S9} (dashed line)
46. PRKA leads to MAPK14 {Y182, T180} (dashed line)
47. PRKA leads to PRKA (dashed line)
48. cGMP leads to Placental vessel vasodilation (dashed line)
49. Calcium leads to CAMK2A (dashed line)
50. Calcium leads to (PRKCQ {P}, PRKCI {P}, PRKCB {P}, PRKCA {P}) (dashed line)
51. Calcium -> FOS (transcription/translation) (dashed line)
52. (PRKCQ {P}, PRKCI {P}, PRKCB {P}, PRKCA {P}) leads to (JUN (JUNB), JUNB (JUND), FOSL1, JUND (JUP), FOSL2, FOS, FOSB) (dashed line)
53. MAPK14 {Y182, T180} -> TLR4 + VEGF release in mast cells FASL release in PC12 cells (transcription/translation) (dashed line)
54. TLR4 leads to Pro-inflammatory cytokine production (dashed line)
55. PRKA leads to CREB1 {S133} (dashed line)
56. CREB1 {S133} -> FOS (transcription/translation) (this step -> POMC (transcription/translation); this step -> GJA1 (transcription/translation))
57. NOS3 leads to NO (dashed line)
58. GNAQ leads to (PLCB3 (CRHR1) {S537}, PLCG2 {P}, PLCG1 {P}) (dashed line)
59. (GNB5, GNB3, GNB2, GNB1, G-gamma) inhibits CACNA1H
60. (GNB5, GNB3, GNB2, GNB1, G-gamma) leads to ADRBK2 (GRK3)
61. ADRBK2 (GRK3) leads to CRHR1 {T399}
62. PM <-> CY
63. PM <-> EN
64. CY <-> PM
65. ADRBK2 (GRK3) leads to ADRBK2 (GRK3) (dashed line)
66. (ARRB1, ARRB2) leads to (ARRB1, ARRB2) (dashed line)
67. (ARRB1, ARRB2) leads to CRHR2
68. (ARRB1, ARRB2) leads to CRHR1 {T399}
69. PIP2 leads to IP3 + DAG (promoted by (PLCB3 (CRHR1) {S537}, PLCG2 {P}, PLCG1 {P}))
70. IP3 leads to Calcium (dashed line)
71. DAG inhibits PRKCD {P} (dashed line)
72. DAG leads to (PRKCQ {P}, PRKCI {P}, PRKCB {P}, PRKCA {P}) (dashed line)
73. CY <-> NU
74. CASP12 {PC} leads to CASP3 {PC}
75. ERN (ERN1) {P} [endoplasmic reticulum] leads to MAP3K5 {P} [endoplasmic reticulum] (dashed line)
76. MAP3K5 {P} [endoplasmic reticulum] leads to MAPK8 {T183, Y185} (dashed line)
77. NR4A1 leads to NR4A1 (dashed line)
78. SP1 leads to SP1 (dashed line)
79. SP1 -> ADRBK2 (GRK3) (transcription/translation) (dashed line)
80. TFAP2A leads to TFAP2A (dashed line)
81. TFAP2A -> ADRBK2 (GRK3) (transcription/translation) (dashed line)
82. MAPK9 {T183, Y185} leads to Apoptosis in: - Microglial cells - Hippocampal neurons - Prostate cancer cells (promoted by PARP1 {PC}; dashed line)
83. NCOA2 leads to NR4A1
84. FOS -> GJA1 (transcription/translation)
85. GJA1 leads to Increased gap junctions Neuroprotection (dashed line)
86. TBX19 leads to NR4A1
87. (NCOA2, TRIM28, NR4A1, NR4A2, TBX19) -> POMC (transcription/translation)
88. POMC leads to ACTH production (dashed line)
89. AP-1 complex -> KRT1 (transcription/translation) (dashed line)
90. AP-1 complex -> IVL (transcription/translation) (dashed line)
91. HSP90AA1 leads to Inhibits cell proliferation (dashed line)
92. HSD3B1 leads to Inhibits progesterone synthesis in placental trophoblasts (dashed line)
93. IL8 (CXCL8) leads to Proinflammatory effect in leukocytes (dashed line)

Also drawn, without a connecting line: ARRB2; ARRB1; PRKCD {P}; Protein (RAF1); PRKCA {P}; MAPK1 {Y187, Y185}; PRKCB {P}; MAPK3 {T202, T204}; PRKCI {P}; PRKCQ {P}; NR4A2

Gene products (92): PRKCQ, JUNB, JUND, PRKAA2, FOSL1, TLR4, SP1, NCOA2, CRHBP, NR4A1, JUP, CRH, IL18, ACACA, FOSL2, RHOA, CACNA1H, PTK2, FOS, CXCL8, FOSB, NOS3, TRIM28, PRKCI, PRKCD, HSD3B1, TCF4, TFAP2A, CTNNB1, MAPK3, IL2, KRT1, MAPK9, NR4A2, CRHR2, MAPK1, CYP11A1, HSP90AA1, IVL, CRHR1, RAPGEF3, KRT14, TGFB1, RAF1, RELA, PRKCB, PRKCA, GNAQ, CREB1, GNB5, GNB3, GNB2, GNB1, GRK3, GNA11, GNAO1, GNAS, GNAI2, GNAI1, MAP2K1, BRAF, RAP1B, PLCG2, PLCG1, GSK3B, PARP1, CASP9, CASP3, CASP12, MAPK8, MAP3K5, ERN1, CYP21A2, CYP11B1, STAR, CAMK2A, HSD3B2, GRK6, ECE1, NFKBIA, GJA1, ARRB1, SULT2A1, ARRB2, BCL2, AKT1, POMC, GNAZ, ELK1, TBX19, NFKB1, MAPK14

Small molecules: cAMP (Wikidata Q210041), DAG (Wikidata Q161466), IP3 (Wikidata Q26998374), PIP2 (Wikidata Q3083814), Calcium (Wikidata Q23905776)

Diagram labels: Regulation of CRH; Legend; Desensitization; pathway; Protein; mRNA; Enzyme complex; Protein-protein interaction; Leads to through unknown mechanism; Positive regulation of gene expression; Negative regulation of gene expression; Auto catalysis; Acetylation; Deacetylation; Phosphorylation; Dephosphorylation; Clathrin and arrestin mediated endocytosis; Sumoylation; Label; Desumoylation; Ubiquitination; Deubiquitination; Methylation; Demethylation; Palmitoylation; Proteolytic cleavage; Activation; Inhibition; Activated in keratinocytes thymocytes; Transport; Induced catalysis; Translocation; Cytoplasm; Extracellular; Endosome; Endoplasmic reticulum; Inhibited in melanocytes pituitary corticotrophs pituitary tumor cells; Golgi apparatus; Mitochondrion; Nucleus; Plasma membrane; ACTH production